Pathway: (R)-pantothenate biosynthesis
Organism: Arabidopsis thaliana (Mouse-ear cress)

Class: Cofactor biosynthesis

Sub-pathway: (R)-pantoate from 3-methyl-2-oxobutanoate
Step 1 of 2: 3-methyl-2-oxobutanoate hydroxymethyltransferase 1, mitochondrial, gene KPHMT1 (At2g46110), UniProt O82357, EC 2.1.2.11
  (6R)-5,10-methylene-5,6,7,8-tetrahydrofolate + 3-methyl-2-oxobutanoate + H2O = 2-dehydropantoate + (6S)-5,6,7,8-tetrahydrofolate [RHEA:11824] PMID:14675432
  Cofactors: Mg(2+)
  Location: Mitochondrion
Step 1 of 2: 3-methyl-2-oxobutanoate hydroxymethyltransferase 2, mitochondrial, gene KPHMT2 (At3g61530), UniProt Q9M315, EC 2.1.2.11
  (6R)-5,10-methylene-5,6,7,8-tetrahydrofolate + 3-methyl-2-oxobutanoate + H2O = 2-dehydropantoate + (6S)-5,6,7,8-tetrahydrofolate [RHEA:11824] PMID:14675432
  Cofactors: Mg(2+)
  Location: Mitochondrion
Step 2 of 2: Putative 2-dehydropantoate 2-reductase, gene KPR (At5g34780), UniProt F4KIN4, EC 1.1.1.169
  (R)-pantoate + NADP(+) = 2-dehydropantoate + NADPH + H(+) [RHEA:16233]
  Function: Catalyzes the NADPH-dependent reduction of ketopantoate into pantoic acid.

Sub-pathway: (R)-pantothenate from (R)-pantoate and beta-alanine
Step 1 of 1: Pantoate--beta-alanine ligase, gene At5g48840, UniProt Q9FKB3, EC 6.3.2.1
  (R)-pantoate + beta-alanine + ATP = (R)-pantothenate + AMP + diphosphate + H(+) [RHEA:10912] PMID:17040917
  Regulation: Enzyme kinetics do not match Michaelis-Menten kinetics, suggesting allosteric behavior. Inhibited by high pantoate levels.
  Location: Cytoplasm, cytosol
  Function: Catalyzes the condensation of pantoate with beta-alanine to form pantothenate. Essential for panthotenate biosynthesis.
